MNXR164718: reaction in the MetaNetX namespace

Reaction: CO2 + salinisporamycin A = Rifsaliniketal
Mass and charge balanced.
EC numbers: 4.1.1

The same reaction in each source database:
- MetaCyc RXN-20298: rifsaliniketal + H+ => salinisporamycin A + CO2
